A KEGG ortholog group

Functional classification:
- KEGG Orthology (KO) > Brite Hierarchies > Protein families: genetic information processing > Chaperones and folding catalysts
- Chaperones and folding catalysts > Other chaperones and cochaperones > Others

Name of this ortholog: RuBisCO chaperone RbcX
KEGG ortholog K27935
Symbol: rbcX

Genes in model organisms:
- Arabidopsis thaliana (thale cress): RbcX1, RbcX2
- Oryza sativa japonica (Japanese rice): 4334513, 4345611
- Synechocystis sp. PCC 6803: rbcX

References:
- Huang F et al. Roles of RbcX in Carboxysome Biosynthesis in the Cyanobacterium Synechococcus elongatus PCC7942. Plant Physiol 179:184-194 (2019) PMID:30389782
- Kolesinski P et al. Initial characteristics of RbcX proteins from Arabidopsis thaliana. Plant Mol Biol 77:447-59 (2011) PMID:21922322
